TAT (Homo sapiens): relations recorded in Comparative Toxicogenomics Database
Pathway Commons computed the links between genes from records about chemicals. Many just mean that two genes share a chemical or a treatment in the cited papers.

TAT has its expression controlled by NR3C1 [PMID 2905764, 9632808, 16098831, 18337589, 35589016].
TAT is affected by (S)-colchicine [PMID 15744361]; 17beta-estradiol [PMID 20106945]; 2,3,7,8-tetrachlorodibenzodioxine [PMID 16267337, 18465118, 19692669, 20106945, 22298810, 32109520 and 1 more]; 2-palmitoylglycerol [PMID 37199045]; 5-azacytidine [PMID 27590069]; Arsenic Trioxide [PMID 20458559]; CGP 52608 [PMID 28238834]; N(alpha)-methyl-L-tryptophan [PMID 31054353]; N,N-diethyl-m-toluamide [PMID 27091632]; O-methyleugenol [PMID 32234424]; actinomycin D [PMID 20599767, 28483492]; aflatoxin B1 [PMID 15890375, 19770486, 20106945, 27153756]; anthra[1,9-cd]pyrazol-6(2H)-one [PMID 15744361]; benzo[a]pyrene [PMID 19770486, 20106945, 21715664, 27901495, 32234424]; birabresib [PMID 35486664]; bisphenol A [PMID 25181051, 26196221]; bosentan [PMID 29761207]; cyclosporin A [PMID 20106945, 25562108, 27989131]; dexamethasone [PMID 2899290, 9398635, 9566755, 16267830, 19022236, 20599767 and 5 more]; ketoconazole [PMID 16608920, 25000292]; leflunomide [PMID 28988120]; methylprednisolone aceponate [PMID 19422381]; miconazole [PMID 16608920]; mifepristone [PMID 9566755, 19022236, 20599767, 29222744, 35589016]; mometasone furoate [PMID 19422381].
TAT is affected by paracetamol [PMID 25704631, 29067470]; paraquat [PMID 26196221]; parathion [PMID 26196221]; perfluorooctane-1-sulfonic acid [PMID 27153767]; perfluorooctanoic acid [PMID 25868421, 27153767]; sodium arsenite [PMID 29301061, 29361514]; urethane [PMID 28818685]; valproic acid [PMID 25084468, 29154799, 35594946]; withaferin A [PMID 37467946].
TAT is in a complex with RORA.